OptFlux repository model iCyc792: (aminomethyl)phosphonate degradation
Organism: an organism that the file does not name
1 reaction and 1 gene.
The model file names no subsystems; reactions are grouped by the subsystem or pathway that their identifiers have in BiGG, VMH, KEGG or MetaCyc, so a group may be only a fragment of its pathway.

1. Pyrophosphate phosphohydrolase (rxn00001), EC 3.6.1.1
   H2O + PPi → H+ + 2 Phosphate  (cytosol)
   Genes: PCC7424_3268